perfluoro-3,6,9-trioxatridecanoic acid
Danio rerio, Comparative Toxicogenomics Database, MeSH C000720146

Perfluoro-3,6,9-trioxatridecanoic acid results in increased expression of mRNA:
- adipor2, matn3b, rnf220a, sema4ga, srebf2, trafd1 (PMID 39104825)

Perfluoro-3,6,9-trioxatridecanoic acid results in decreased expression of mRNA:
- amotl2a, bckdhbl, bdh1, ca15a, strc1 (PMID 39104825)

Effects on cell and tissue processes:
- perfluoro-3,6,9-trioxatridecanoic acid results in increased acetate biosynthetic process, in Embryo, Nonmammalian (PMID 32540561)
- perfluoro-3,6,9-trioxatridecanoic acid results in increased alanine biosynthetic process, in Embryo, Nonmammalian (PMID 32540561)
- perfluoro-3,6,9-trioxatridecanoic acid results in increased amino-acid betaine biosynthetic process, in Embryo, Nonmammalian (PMID 32540561)
- [perfluoro-3,6,9-trioxatridecanoic acid affects embryo development] which affects anatomical structure development, in Embryo, Nonmammalian, Eye (PMID 39104825)
- [perfluoro-3,6,9-trioxatridecanoic acid affects embryo development] which affects anatomical structure development, in Embryo, Nonmammalian, Heart (PMID 39104825)
- [perfluoro-3,6,9-trioxatridecanoic acid affects embryo development] which affects anatomical structure development, in Embryo, Nonmammalian, Yolk Sac (PMID 39104825)
- [perfluoro-3,6,9-trioxatridecanoic acid affects embryo development] which affects anatomical structure development, in Embryo, Nonmammalian, Brain (PMID 39104825)
- perfluoro-3,6,9-trioxatridecanoic acid results in decreased carnitine biosynthetic process, in Embryo, Nonmammalian (PMID 32540561)
- perfluoro-3,6,9-trioxatridecanoic acid results in increased choline biosynthetic process, in Embryo, Nonmammalian (PMID 32540561)
- perfluoro-3,6,9-trioxatridecanoic acid results in decreased cysteine biosynthetic process, in Embryo, Nonmammalian (PMID 32540561)
- perfluoro-3,6,9-trioxatridecanoic acid affects embryo development, in Embryo, Nonmammalian (PMID 39104825)
- [perfluoro-3,6,9-trioxatridecanoic acid results in increased glucose 6-phosphate metabolic process] which results in increased abundance of Glucose-6-Phosphate, in Embryo, Nonmammalian (PMID 32540561)
- perfluoro-3,6,9-trioxatridecanoic acid results in decreased glutamate biosynthetic process, in Embryo, Nonmammalian (PMID 32540561)
- perfluoro-3,6,9-trioxatridecanoic acid results in increased glutamine biosynthetic process, in Embryo, Nonmammalian (PMID 32540561)
- perfluoro-3,6,9-trioxatridecanoic acid results in decreased glutathione biosynthetic process, in Embryo, Nonmammalian (PMID 32540561)
- [perfluoro-3,6,9-trioxatridecanoic acid results in increased glycolytic process through glucose-1-phosphate] which affects the abundance of glucose-1-phosphate, in Embryo, Nonmammalian (PMID 32540561)
- perfluoro-3,6,9-trioxatridecanoic acid results in decreased lactate biosynthetic process, in Embryo, Nonmammalian (PMID 32540561)
- perfluoro-3,6,9-trioxatridecanoic acid results in increased L-phenylalanine biosynthetic process, in Embryo, Nonmammalian (PMID 32540561)
- perfluoro-3,6,9-trioxatridecanoic acid results in increased negative regulation of embryonic development, in Embryo, Nonmammalian (PMID 32540561)
- perfluoro-3,6,9-trioxatridecanoic acid results in increased negative regulation of locomotion involved in locomotory behavior, in Embryo, Nonmammalian (PMID 32540561)
- [perfluoro-3,6,9-trioxatridecanoic acid results in increased positive regulation of detection of glucose] which affects the abundance of Glucose, in Embryo, Nonmammalian (PMID 32540561)
- perfluoro-3,6,9-trioxatridecanoic acid results in increased proline biosynthetic process, in Embryo, Nonmammalian (PMID 32540561)
- perfluoro-3,6,9-trioxatridecanoic acid results in increased pyruvate biosynthetic process, in Embryo, Nonmammalian (PMID 32540561)
- perfluoro-3,6,9-trioxatridecanoic acid results in increased taurine biosynthetic process, in Embryo, Nonmammalian (PMID 32540561)
- perfluoro-3,6,9-trioxatridecanoic acid results in increased tryptophan biosynthetic process, in Embryo, Nonmammalian (PMID 32540561)
- perfluoro-3,6,9-trioxatridecanoic acid results in increased tyrosine biosynthetic process, in Embryo, Nonmammalian (PMID 32540561)
- perfluoro-3,6,9-trioxatridecanoic acid results in increased valine biosynthetic process, in Embryo, Nonmammalian (PMID 32540561)
